Regulon: sigR regulon
Species: Streptomyces coelicolor A3(2)
Database: Abasy Atlas
Regulator gene: SCO5216

Activated targets (75):
- SCO3187, hypothetical protein: weak evidence
- SCO4198: weak evidence
- SCO4199: weak evidence
- SCO5187, glutaredoxin-like protein: weak evidence
- SCO3764: weak evidence
- uvrA (SCO1958): weak evidence
- SCO4297: weak evidence
- SCO1340: weak evidence
- fumC (SCO5042): weak evidence
- SCO6551, oxidoreductase: weak evidence
- SCO2912: weak evidence
- SCO2910, cysteine synthase: weak evidence
- SCO2911, hypothetical protein: weak evidence
- SCO1839: weak evidence
- SCO0564: weak evidence
- SCO6424: weak evidence
- SCO6423: weak evidence
- SCO1392: weak evidence
- SCO5177: weak evidence
- SCO1869: weak evidence
- rsrA (SCO5217), anti-sigma factor: weak evidence
- SCO7632: weak evidence
- SCO7203: weak evidence
- glmM (SCO4736): weak evidence
- SCO1384: weak evidence
- SCO3083, integral membrane protein: weak evidence
- SCO3162, esterase: weak evidence
- SCO7117: weak evidence
- sigR (SCO5216), RNA polymerase sigma factor RpoE: strong evidence
- rpmG2 (SCO4635): weak evidence
- SCO5545: weak evidence
- SCO2210, glutamine synthetase: weak evidence
- SCO4316: weak evidence
- SCO5655: weak evidence
- SCO1997, hypothetical protein: weak evidence
- SCO5465: weak evidence
- SCO1995, hypothetical protein: weak evidence
- mshA (SCO4204), glycosyltransferase: strong evidence
- mshB (SCO5126): weak evidence
- mshC (SCO1663): weak evidence
- SCO3091: weak evidence
- actIII (SCO5086), ketoacyl reductase: strong evidence
- SCO4039: weak evidence
- rbpA (SCO1421), hypothetical protein: weak evidence
- SCO4501: weak evidence
- guaB (SCO4770), inosine 5' monophosphate dehydrogenase: weak evidence
- mshD (SCO4151): weak evidence
- SCO1919: weak evidence
- SCO4968: weak evidence
- hflX (SCO5796), hypothetical protein: weak evidence
- SCO2643, aminopeptidase N: weak evidence
- SCO6577: weak evidence
- mca (SCO4967): strong evidence
- msrA (SCO4956): weak evidence
- SCO2537: weak evidence
- rpmE (SCO5359): weak evidence
- hrdD (SCO3202), RNA polymerase principal sigma factor: strong evidence
- SCO3206: weak evidence
- SCO2634, hypothetical protein: weak evidence
- trxB (SCO3890), thioredoxin reductase (NADPH): strong evidence
- trxC (SCO0885), thioredoxin: weak evidence
- trxA (SCO3889), thioredoxin: strong evidence
- ssrA: weak evidence
- SCO6061: weak evidence
- SCO5178, molybdopterin biosynthesis-like protein MoeZ: weak evidence
- glnR (SCO4159), transcriptional regulatory protein: strong evidence
- SCO1831: weak evidence
- SCO2849, hypothetical protein: weak evidence
- SCO5754, hypothetical protein: weak evidence
- SCO5163, hypothetical protein: weak evidence
- coaE (SCO1996), dephospho-CoA kinase: weak evidence
- SCO1920: weak evidence
- SCO5755: weak evidence
- clpP2 (SCO2618): weak evidence
- clpP1 (SCO2619): weak evidence

Repressed targets (2):
- SCO3373: weak evidence
- lon (SCO5285), ATP-dependent protease: strong evidence

Targets with both effects (5):
- SCO2161, hypothetical protein: weak evidence
- SCO0882, hypothetical protein: weak evidence
- SCO3415, esterase: weak evidence
- relA (SCO1513), GTP pyrophosphokinase: weak evidence
- SCO6759, phytoene synthase: weak evidence

Targets with no stated sign (111):
- SCO3509: weak evidence
- SCO4203: weak evidence
- SCO4205: weak evidence
- SCO5188: weak evidence
- ctaF (SCO2154): weak evidence
- clpX (SCO2617): weak evidence
- SCO2538: weak evidence
- SCO4299: weak evidence
- SCO4298: weak evidence
- SCO1647: weak evidence
- SCO1645: weak evidence
- SCO1085: weak evidence
- SCO6126: weak evidence
- dxs1 (SCO6768): weak evidence
- SCO1142: weak evidence
- SCO3766: weak evidence
- SCO3767: weak evidence
- SCO2763: weak evidence
- SCO3765: weak evidence
- SCO0973: weak evidence
- SCO7631: weak evidence
- SCO4833: weak evidence
- nadA (SCO2162): weak evidence
- SCO4835: weak evidence
- SCO4834: weak evidence
- SCO2816: weak evidence
- SCO5552: weak evidence
- SCO4797: weak evidence
- ispG1 (SCO6767): weak evidence
- rplT (SCO1598): weak evidence
- arc (SCO1648): weak evidence
- prfA (SCO5360): weak evidence
- lipA (SCO2194): weak evidence
- rbfA (SCO5708): weak evidence
- folE (SCO3403): weak evidence
- zwf2 (SCO1937): weak evidence
- SCO4040: weak evidence
- rpmG3 (SCO0570): weak evidence
- SCO0884: weak evidence
- SCO1084: weak evidence
- SCO4420: weak evidence
- pup (SCO1646): weak evidence
- SCO6766: weak evidence
- SCO5490: weak evidence
- obg (SCO2595): weak evidence
- SCO5707: weak evidence
- SCO5705: weak evidence
- pgl (SCO1939): weak evidence
- SCO2254: weak evidence
- SCO5065: weak evidence
- SCO4419: weak evidence
- SCO4418: weak evidence
- SCO2310: weak evidence
- prmC (SCO5361): weak evidence
- SCO4966: weak evidence
- SCO5865: weak evidence
- SCO5864: weak evidence
- smpB (SCO2966), SsrA-binding protein: weak evidence
- SCO2642: weak evidence
- infC (SCO1600): weak evidence
- infB (SCO5706): weak evidence
- rpmI (SCO1599): weak evidence
- SCO6127: weak evidence
- SCO4109: weak evidence
- hrdB (SCO5820), RNA polymerase sigma factor: weak evidence
- der (SCO1758): weak evidence
- SCO1618: weak evidence
- SCO1619: weak evidence
- SCO2124: weak evidence
- SCO2481: weak evidence
- SCO6769: weak evidence
- era (SCO2539): weak evidence
- SCO6765: weak evidence
- SCO6764: weak evidence
- truB (SCO5709): weak evidence
- SCO6761: weak evidence
- SCO6760, phytoene synthase: weak evidence
- SCO6763: weak evidence
- SCO6762: weak evidence
- def1 (SCO0883), peptide deformylase: weak evidence
- SCO2635: weak evidence
- prcB (SCO1644): weak evidence
- prcA (SCO1643): weak evidence
- SCO5284: weak evidence
- SCO7140: weak evidence
- SCO3207: weak evidence
- SCO4771: weak evidence
- SCO3449: weak evidence
- SCO4561: weak evidence
- SCO3442: weak evidence
- SCO0917: weak evidence
- SCO1938: weak evidence
- SCO1426: weak evidence
- SCO1425: weak evidence
- SCO2331: weak evidence
- SCO6770: weak evidence
- SCO6771: weak evidence
- SCO6776: weak evidence
- SCO6775: weak evidence
- SCO5455, two-component system response regulator: weak evidence
- SCO3296: weak evidence
- SCO3295: weak evidence
- rho (SCO5357): weak evidence
- SCO3450: weak evidence
- SCO3451: weak evidence
- tal2 (SCO1936): weak evidence
- rpmJ1 (SCO4726): weak evidence
- rpmJ2 (SCO0569): weak evidence
- clpP5 (SCO1238): weak evidence
- SCO7784: weak evidence
- SCO7785: weak evidence
